Mir345 (MGI:MGI:3619361)
Organism: Mus musculus
Type: Gene Ontology causal activity model

Annotated activities:
- Mir345 acts causally upstream of or within sensory perception of sound [PMID 23646144]
- Mir345 acts causally upstream of or within cellular response to leukemia inhibitory factor [PMID 20439489]
- Mir345 acts causally upstream of or within long-term synaptic potentiation [PMID 25858512]
- Mir345 acts causally upstream of or within cellular response to lipopolysaccharide [PMID 21247879]
- Mir345 acts causally upstream of or within response to bacterium [PMID 24205035]
Other statements:
- Mir345 (part of RISC complex) [PMID 23185045]